Ortholog: E3 ubiquitin-protein ligase UBR4
KEGG ortholog K10691
Symbol: UBR4, ZUBR1
EC: 2.3.2.27

[Pathways]
  Human papillomavirus infection (map05165)
  Viral carcinogenesis (map05203)

[Functional classification]
  KEGG Orthology (KO) > Brite Hierarchies > Protein families: genetic information processing > Ubiquitin system
  Enzymes > 2. Transferases > 2.3  Acyltransferases > 2.3.2  Aminoacyltransferases > 2.3.2.27  RING-type E3 ubiquitin transferase
  Ubiquitin system > Ubiquitin ligases (E3) > Single Ring-finger type E3 > UBR box proteins

[Genes in model organisms]
  Homo sapiens (human): UBR4
  Mus musculus (house mouse): Ubr4
  Drosophila melanogaster (fruit fly): poe
  Caenorhabditis elegans (nematode): ubr-4
  Arabidopsis thaliana (thale cress): BIG
  Rattus norvegicus (rat): Ubr4
  Danio rerio (zebrafish): ubr4
  Oryza sativa japonica (Japanese rice): OsJ_28507

[References]
  Tasaki T et al. A family of mammalian E3 ubiquitin ligases that contain the UBR box motif and recognize N-degrons. Mol Cell Biol 25:7120-36 (2005) doi:10.1128/MCB.25.16.7120-7136.2005
